methanol oxidation to carbon dioxide

Organisms with evidence: Bacillus methanolicus, Saccharomyces cerevisiae S288C, Corynebacterium glutamicum ATCC 13032, Mycobacterium tuberculosis H37Rv, Pseudomonas putida, Escherichia coli str. K-12 substr. MG1655
Source: MetaCyc
The source copy stores no step order; order and directions below are inferred from shared metabolites.

Steps:
1. methanol + NAD+ <=> H+ + formaldehyde + NADH (EC 1.1.1.244; METHANOL-DEHYDROGENASE-RXN)
   enzyme: methanol dehydrogenase [Bacillus methanolicus], encoded by mdh (P31005); cofactors: NAD+, Zn2+, Mg2+
   enzyme: formaldehyde reductase [Saccharomyces cerevisiae], encoded by YLL056C; activated by Ni2+; inhibited by Ca2+, Zn2+, Cu2+, Fe3+
   enzyme: methanol dehydrogenase [Corynebacterium glutamicum], encoded by adhA (Q8NLX9); cofactors: Zn2+
2. formaldehyde + mycothiol => S-(hydroxymethyl)mycothiol (RXN-6581; spontaneous)
   follows step 4
3. S-(hydroxymethyl)mycothiol + NAD+ => S-formylmycothiol + NADH + H+ (EC 1.1.1.306; 1.2.1.66-RXN)
   enzyme: mycothiol-dependent formaldehyde dehydrogenase [Mycobacterium tuberculosis], encoded by mscR (O53533)
   enzyme: mycothiol-dependent formaldehyde dehydrogenase [Corynebacterium glutamicum], encoded by fadH (Q8NTI8)
4. S-formylmycothiol + H2O => H+ + mycothiol + formate (EC 3.13.1.-; RXN1G-129)
   no enzyme is linked to this step in the database
5. formaldehyde + NAD+ + H2O => formate + NADH + 2 H+ (EC 1.2.1.46; FORMALDEHYDE-DEHYDROGENASE-RXN)
   enzyme: formaldehyde dehydrogenase [Corynebacterium glutamicum], encoded by ald (Q8NLZ0)
   enzyme: formaldehyde dehydrogenase, gene not recorded (protein formaldehyde dehydrogenase subunit); activated by Pd2+, Ni2+
   enzyme: formaldehyde dehydrogenase [Pseudomonas putida], encoded by fdhA
   follows step 1
6. formate + 2 oxidized ferredoxin [iron-sulfur] cluster => CO2 + H+ + 2 reduced ferredoxin [iron-sulfur] cluster (EC 1.17.98.4; RXN0-3281)
   enzyme: formate dehydrogenase [Escherichia coli], encoded by fdhF (b4079); cofactors: molybdopterin, Fe2+; inhibited by azide (noncompetitive), oxygen, nitrite, chloride, nitrate (competitive); located in inner membrane (sensu Gram-negative Bacteria), periplasm (sensu Gram-negative Bacteria), cytosol
   enzyme: formate dehydrogenase [Corynebacterium glutamicum], encoded by fdhF (Q8NSY6); cofactors: bis(guanylyl molybdopterin) cofactor; inhibited by tungstate

Genes (8): mdh, YLL056C, adhA, mscR, fadH, ald, fdhA, fdhF

Identifier: PWY-7616
Pathway class: Alcohol Degradation; Detoxification
Sub-pathways: formaldehyde oxidation III (mycothiol-dependent)
Expected taxonomic range: Bacteria
Key reactions: formate dehydrogenase; mycothiol-dependent formaldehyde dehydrogenase
